# Poxviridae DNA polymerase-beta / AP endonuclease
KEGG ortholog K26700

## Functional classification
* KEGG Orthology (KO) > Not Included in Pathway or Brite > Unclassified: genetic information processing > Viral proteins
